WHSC1L2P (Homo sapiens): relations recorded in Comparative Toxicogenomics Database

WHSC1L2P is affected by S-(1,2-dichlorovinyl)-L-cysteine [PMID 35811015]; lipopolysaccharide [PMID 35811015].